Aglycone yield improvement and overview of metabolic rewiring
Rewiring Steroidal Metabolic Pathways for Diosgenin Production in Solanum nigrum
. Jongbu Lim, et al. Plant Biotechnol J. 2026 May;24(5). PMC13110167, F5

Aglycone yield improvement and overview of metabolic rewiring. (a–e) Final yield of diosgenin and tigogenin, expressed as percentages of dry weight. (a) Diosgenin and (b) tigogenin yields in S. nigrum green fruits, and (c) diosgenin and (d) tigogenin yields in VIGS‐treated leaves (eGFP, TRV2‐eGFP infiltrated plants; SnGAME25, TRV2‐SnGAME25 infiltrated plants). (e) Diosgenin yields of S. americanum green fruits of Sagame4 and TKO (Triple knockout mutant of SaGAME4, SaGAME25‐1 and SaGAME25‐2). The data represent the mean concentration (± SD) from five biological replicates, except Sagame4 green fruits of which biological replicates are three. Statistical significance was determined using a two‐tailed unpaired t‐test. (*, p < 0.05; ***, p < 0.001; ****, p < 0.0001; ns, not significant). (f) Schematic representation of metabolic pathway rewiring leading to enhanced diosgenin biosynthesis in S. nigrum

Automatic matches of the figure's words to Homo sapiens gene names (unchecked): STS, GAL, GALC
